Reaction: 2,3,4,5-tetrahydrodipicolinate:NADP+ 4-oxidoreductase
KEGG reaction R04199

[Equation]
2,3,4,5-Tetrahydrodipicolinate + NADP+ + H2O <=> (2S,4S)-4-Hydroxy-2,3,4,5-tetrahydrodipicolinate + NADPH + H+

[Compounds]
* H2O (C00001, H2O)
* NADPH (C00005, C21H30N7O17P3)
* NADP+ (C00006, C21H29N7O17P3)
* H+ (C00080, H)
* 2,3,4,5-Tetrahydrodipicolinate (C03972, C7H9NO4)
* (2S,4S)-4-Hydroxy-2,3,4,5-tetrahydrodipicolinate (C20258, C7H9NO5)

[Substrate-product pairs]
* NADPH / NADP+ (RC00001)
* 2,3,4,5-Tetrahydrodipicolinate / (2S,4S)-4-Hydroxy-2,3,4,5-tetrahydrodipicolinate (RC00478)

[Pathways]
* Monobactam biosynthesis (map00261)
* Lysine biosynthesis (map00300)
* Metabolic pathways (map01100)
* Biosynthesis of secondary metabolites (map01110)
* Microbial metabolism in diverse environments (map01120)
* Biosynthesis of amino acids (map01230)

[Modules]
* Lysine biosynthesis, succinyl-DAP pathway, aspartate => lysine (M00016)
* Lysine biosynthesis, acetyl-DAP pathway, aspartate => lysine (M00525)
* Lysine biosynthesis, DAP dehydrogenase pathway, aspartate => lysine (M00526)
* Lysine biosynthesis, DAP aminotransferase pathway, aspartate => lysine (M00527)

[Enzymes]
* 1.3.1.27 2-hexadecenal reductase (EC 1.17.1.8)

[Orthologs]
* 4-hydroxy-tetrahydrodipicolinate reductase (dapB, K00215): Arabidopsis AT2G44040, AT3G59890; E. coli dapB

[Comment]
* NAD+ (see R04198)

[Cross-references]
* RHEA: 35334
